Organism: Aeromonas salmonicida subsp. salmonicida A449
Source: RegPrecise 3
Regulator type: Transcription factor
Size: 2 genes in 1 operons
Method: comparative genomics reconstruction; positions are relative to the first gene's start codon

Regulated operons:
- PF01654-PF02322. Site: AACTGTTATAGGTGT-(10)-AACTGCATCTGTTAT at -110 (score 9.1). Genes: PF01654 (ASA_2721): Cytochrome d ubiquinol oxidase subunit I (EC 1.10.3.-); PF02322 (ASA_2720): Cytochrome d ubiquinol oxidase subunit II (EC 1.10.3.-).

Regulon: YdcR regulon
Regulator family: GntR/MocR
Regulator locus tag: ASA_2722
Regulog: YdcR - Psychromonadaceae/Aeromonadales
